PPM1D (protein phosphatase, Mg2+/Mn2+ dependent, 1D)
Signalling relations curated in SPIKE. Organism: Homo sapiens.

- Upstream: NFkB activates (+) PPM1D by transcription regulation [Lowe 2010, PMID 20007970]
- Upstream: JUN activates (+) PPM1D by transcription regulation [Song 2010, PMID 20093361]
- Upstream: GDE1 inhibits (-) PPM1D by mrna stability [Wan 2011, PMID 21741842] [ 0, PMID 20668064]
- Upstream: E2F1 activates (+) PPM1D by transcription regulation [Hershko 2006, PMID 16912047]
- Upstream: TP53 activates (+) PPM1D by transcription regulation [Song 2010, PMID 20093361]
- Downstream: PPM1D inhibits (-) ATM by dephosphorylation [Shreeram 2006, PMID 16949371]
- Downstream: PPM1D inhibits (-) CHEK2 by dephosphorylation [Carlessi 2010, PMID 20599567] [Oliva-Trastoy 2006, PMID 16936775]
- Downstream: PPM1D inhibits (-) XPC by dephosphorylation [Nguyen 2010, PMID 20451471]
- Downstream: PPM1D inhibits (-) XPA by dephosphorylation. In Vitro [Nguyen 2010, PMID 20451471]
- Downstream: PPM1D inhibits (-) H2AX by dephosphorylation [Macurek 2010, PMID 20101220] [Cha 2010, PMID 20460517]
- Downstream: PPM1D inhibits (-) ATR by dephosphorylation [Yamaguchi 2007, PMID 17939684]
- Downstream: PPM1D activates (+) MDM2 by dephosphorylation [Lu 2007, PMID 17936559] [Yamaguchi 2007, PMID 17939684]
- Downstream: PPM1D inhibits (-) SMC1A by dephosphorylation [Yamaguchi 2007, PMID 17939684]
- Downstream: PPM1D inhibits (-) UNG by dephosphorylation [Lu 2005, PMID 15870257]
- Downstream: PPM1D activates (+) TP53 by dephosphorylation [Lu 2005, PMID 15870257]
- Downstream: PPM1D inhibits (-) CHEK1 by dephosphorylation [Lu 2005, PMID 15870257]
- Downstream: PPM1D inhibits (-) p38 by dephosphorylation [Song 2010, PMID 20093361]
- Interacts with: CDC5L [PMID 11101529]; RPL5 (Y2H) [PMID 7649987]; UNG (IP) [PMID 15327777, 16189514]; NUCLEOLIN (IP) [PMID 12185196]